ABC-type oligosaccharide transporter
EC 7.5.2.2
Class: Translocases > Catalysing the translocation of carbohydrates and their derivatives > Linked to the hydrolysis of a nucleoside triphosphate
Systematic name: ATP phosphohydrolase (ABC-type, oligosaccharide-importing)
Also called: oligosaccharide-transporting ATPase

Reaction
- ATP + H2O + oligosaccharide-[oligosaccharide-binding protein][side 1] = ADP + phosphate + oligosaccharide[side 2] + [oligosaccharide-binding protein][side 1]

Substrates
- ATP; H2O; oligosaccharide-[oligosaccharide-binding protein][side 1]

Products
- ADP; phosphate; oligosaccharide[side 2]; [oligosaccharide-binding protein][side 1]

Comment
- An ATP-binding cassette (ABC) type transporter, characterized by the presence of two similar ATP-binding domains/proteins and two integral membrane domains/proteins. The enzyme, found in bacteria, interacts with an extracytoplasmic substrate binding protein and mediates the import of lactose, melibiose and raffinose.

History
- EC 7.5.2.2 created 2000 as EC 3.6.3.18, transferred 2018 to EC 7.5.2.2

References
- Higgins CF. ABC transporters: from microorganisms to man. Annu Rev Cell Biol 8:67-113 (1992) PMID:1282354
- Williams SG et al. Molecular analysis of the lac operon encoding the binding-protein-dependent lactose transport system and beta-galactosidase in Agrobacterium radiobacter. Mol Microbiol 6:1755-68 (1992) PMID:1630315
- Tam R and Saier MH Jr. Structural, functional, and evolutionary relationships among extracellular solute-binding receptors of bacteria. Microbiol Rev 57:320-46 (1993) PMID:8336670
- Kuan G et al. Phylogenetic analyses of the ATP-binding constituents of bacterial extracytoplasmic receptor-dependent ABC-type nutrient uptake permeases. Res Microbiol 146:271-8 (1995) PMID:7569321
- Saier MH Jr. Molecular phylogeny as a basis for the classification of transport proteins from bacteria, archaea and eukarya. Adv Microb Physiol 40:81-136 (1998) PMID:9889977
